Regulon: H-NS regulon
Species: Escherichia coli str. K-12 substr. MG1655
Database: CollecTF
Regulator gene: P0ACF8, DNA-binding transcriptional dual regulator H-NS

Repressed targets (1):
- bolA (b0435), DNA-binding transcriptional dual regulator BolA: site TGGTAAAAGA at NC_000913.3:454290-454299, DNAse footprinting, EMSA, qRT-PCR [RNA], Visual sequence inspection, PMID 21708124; site TCTTTAAATC at NC_000913.3:454327-454336, DNAse footprinting, EMSA, qRT-PCR [RNA], Visual sequence inspection, PMID 21708124; site TTGTTAAGCT at NC_000913.3:454388-454397, DNAse footprinting, EMSA, qRT-PCR [RNA], Visual sequence inspection, PMID 21708124; site TATTTAAAGG at NC_000913.3:454424-454433, DNAse footprinting, EMSA, qRT-PCR [RNA], Visual sequence inspection, PMID 21708124
